Network: PIGL deficiency in GPI-anchor biosynthesis
KEGG network element N00756, Homo sapiens
Type: Variant

[Definition]
PI+UDP-GlcNAc -- (PIGA+PIGC+PIGH+PIGP+PIGQ+PIGY+DPM2) >> PIGL*

[Steps]
1) PI+UDP-GlcNAc (1-Phosphatidyl-D-myo-inositol+UDP-N-acetyl-D-glucosamine) is processed by (PIGA+PIGC+PIGH+PIGP+PIGQ+PIGY+DPM2).
2) The mutant PIGL* fails to act on the product of (PIGA+PIGC+PIGH+PIGP+PIGQ+PIGY+DPM2).

[Variants]
9487v1  PIGL deficiency

[Metabolites]
1-Phosphatidyl-D-myo-inositol (C01194)
UDP-N-acetyl-D-glucosamine (G10610)

[Genes]
PIGA; phosphatidylinositol glycan anchor biosynthesis class A (GeneID 5277)
PIGC; phosphatidylinositol glycan anchor biosynthesis class C (GeneID 5279)
PIGH; phosphatidylinositol glycan anchor biosynthesis class H (GeneID 5283)
PIGP; phosphatidylinositol glycan anchor biosynthesis class P (GeneID 51227)
PIGQ; phosphatidylinositol glycan anchor biosynthesis class Q (GeneID 9091)
PIGY; phosphatidylinositol glycan anchor biosynthesis class Y (GeneID 84992)
DPM2; dolichyl-phosphate mannosyltransferase subunit 2, regulatory (GeneID 8818)
PIGL; phosphatidylinositol glycan anchor biosynthesis class L (GeneID 9487)

[Network maps]
GPI-anchor biosynthesis (nt06018)

[Pathways]
Glycosylphosphatidylinositol (GPI)-anchor biosynthesis (hsa00563)

[Diseases]
Inherited glycosylphosphatidylinositol deficiencies (H01489)
CHIME syndrome (H01487)

[References]
Ng BG et al. Mutations in the glycosylphosphatidylinositol gene PIGL cause CHIME syndrome. Am J Hum Genet 90:685-8 (2012) doi:10.1016/j.ajhg.2012.02.010
